Organism: Homo sapiens
Source: CORUM
Cell line: HEK293 cells
Purification: anti tag coimmunoprecipitation; two hybrid
Reference: PMID 20682316

Subunits (3):
- NR1H3 (nuclear receptor subfamily 1 group H member 3): Oxysterols receptor LXR-alpha
- RXRA (retinoid X receptor alpha): Retinoic acid receptor RXR-alpha
- NCOA1 (nuclear receptor coactivator 1): Nuclear receptor coactivator 1

Complex: NCOA1-NR1H3-RXRA complex
Liver X receptor (LXR)/retinoid X receptor (RXR) heterodimers have been shown to perform critical functions in cholesterol and lipid metabolism. Activation of the NCOA1-NR1H3-RXRA complex was stimulated by treatment with 22ROHC and 9cisRA, thereby indicating that the LXR/RXR heterodimers exhibit dual-ligand activation and synergism in this system. LXR can also be activated by heterodimerization alone in the absence of a ligand, via a mechanism referred to as ‘‘dimerization-induced activation” (PMID: 9199332). This is a unique mechanism, which has not been described for other nuclear receptors. Thus, the interaction of RXR with LXR appears to induce a conformational alteration in the LXR–ligand- binding domain, which is similar to structural changes induced by the binding of the ligand; this phenomenon is referred to as the ‘‘phantom ligand effect”.
Synonyms: LXRA-NR2B1-SRC1 complex
Functions: nucleus; regulation of DNA-templated transcription; cellular response to retinoic acid
Drugs: Ectopic expression of NCOA1 (SRC-1) with LXR in HEK293 cells resulted in a six-fold increase in reporter gene activity, even in the absence of the ligand. This demonstrates the phantom ligand effect (the interaction of RXR with LXR appears to induce a conformational alteration in the LXR–ligand- binding domain, which is similar to structural changes induced by the binding of the ligand) of endogenous RXR in LXR transactivation. Activation was stimulated further by treatment with alitretinoin (9-cis retinoic acid) (PMID: 20682316).
